Folate Metabolism in Methanosarcina acetivorans C2A
Subsystem of OptFlux repository model iVS941, a genome-scale metabolic model of Methanosarcina acetivorans C2A. It holds 6 reactions and 3 genes.
The model file names no subsystems; reactions are grouped by the subsystem or pathway that their identifiers have in BiGG, VMH, KEGG or MetaCyc, so a group may be only a fragment of its pathway.

- 2 Amino 4 hydroxy 6 erythro 1 2 3 trihydroxypropyl dihydropteridine triphosphate + 3 H2O -> Dihydroneopterin + 2 H + 3 Phosphate in the cytosol. alkaline phosphatase Dihydroneopterin (EC 3.1.3.1), encoded by MA_RS22765.
- Dihydroneopterin -> 6 hydroxymethyl dihydropterin + Glycolaldehyde in the cytosol. dihydroneopterin aldolase, no gene assigned.
- Folate + Nicotinamide adenine dinucleotide phosphate reduced -> 7 8 Dihydrofolate + Nicotinamide adenine dinucleotide phosphate in the cytosol. folate reductase (EC 1.5.1.3), no gene assigned.
- 5 10 Methylenetetrahydrofolate + Nicotinamide adenine dinucleotide -> 5 10 Methenyltetrahydrofolate + Nicotinamide adenine dinucleotide reduced in the cytosol. methylenetetrahydrofolate dehydrogenase NAD (EC 1.5.1.15), encoded by MA_RS18390.
- H2O + 5 10 Methenyltetrahydrofolate <-> 10 Formyltetrahydrofolate + H in the cytosol. methenyltetrahydrofolate cyclohydrolase (EC 1.5.1.15, 3.5.4.9), encoded by MA_RS18390.
- 2 H + 5 10 Methylenetetrahydrofolate + Nicotinamide adenine dinucleotide phosphate reduced -> 5 Methyltetrahydrofolate + Nicotinamide adenine dinucleotide phosphate in the cytosol. 5 10 methylenetetrahydrofolatereductase NADPH (EC 1.5.1.20), encoded by MA_RS18370.